NPR2: pathway-derived functional interactions
Reactome functional interaction network. Organism: Homo sapiens.

NPR2 is acted on by [expression control] SP3.
NPR2 is functionally linked, without direction, to [same complex, shared input] NPPC.